MNXR171986: reaction in the MetaNetX namespace

Reaction: 15-oxoprostaglandin F2alpha (MNXM1104949) + H(+) (MNXM1) + NADPH (MNXM738702) = prostaglandin F2alpha (MNXM1364070) + NADP(+) (MNXM5)
Mass and charge balanced.

The same reaction in each source database:
- Rhea 63480: prostaglandin F2alpha + NADP(+) = 15-oxoprostaglandin F2alpha + NADPH + H(+)
